# A-366
Type: synthetic organic

Targets:
1. euchromatic histone lysine methyltransferase 1 [EHMT1] (inhibitor, inhibition; pIC50 8.5; human; PMID 24900801)
2. euchromatic histone lysine methyltransferase 2 [EHMT2] (inhibitor, inhibition; pIC50 8.5; human; PMID 24900801)